Organism: Xylella fastidiosa (strain M12)

Sub-pathway: S-adenosylmethioninamine from S-adenosyl-L-methionine
Step 1 of 1: S-adenosylmethionine decarboxylase proenzyme, gene speD (Xfasm12_0878), UniProt B0U6Z8, EC 4.1.1.50
  S-adenosyl-L-methionine + H(+) = S-adenosyl 3-(methylsulfanyl)propylamine + CO2 [RHEA:15981]
  Cofactors: pyruvate
  Function: Catalyzes the decarboxylation of S-adenosylmethionine to S-adenosylmethioninamine (dcAdoMet), the propylamine donor required for the synthesis of the polyamines spermine and spermidine from the diamine putrescine.
  Evidence for the pathway: by sequence model

Pathway: S-adenosylmethioninamine biosynthesis (amine and polyamine biosynthesis) in Xylella fastidiosa (strain M12).
